polymethylated myricetin biosynthesis (tomato) (MetaCyc pathway)

18 reactions in ModelSEED biochemistry, ordered through shared intermediates.

1. S-Adenosyl-L-methionine + Myricetin <=> S-Adenosyl-homocysteine + Laricitrin
  S-adenosyl-L-methionine:myricetin O-methyltransferase, rxn04630; EC 2.1.1.149, 2.1.1.267
2. S-Adenosyl-L-methionine + Laricitrin <=> S-Adenosyl-homocysteine + H+ + Syringetin
  S-adenosyl-L-methionine:myricetin O-methyltransferase, rxn04631; EC 2.1.1.149
3. S-Adenosyl-L-methionine + Syringetin <=> S-Adenosyl-homocysteine + 2 H+ + 7,3',5'-trimethylmyricetin
  unnamed reaction, rxn44065
4. S-Adenosyl-L-methionine + Myricetin <=> S-Adenosyl-homocysteine + H+ + 3-O-methylmyricetin
  unnamed reaction, rxn41426
5. S-Adenosyl-L-methionine + 3-O-methylmyricetin <=> S-Adenosyl-homocysteine + H+ + 3,7-dimethylmyricetin
  3-O-methylmyricetin 7-O-methyltransferase, rxn48565
6. S-Adenosyl-L-methionine + 3,7-dimethylmyricetin <=> S-Adenosyl-homocysteine + 3,7,3'-trimethylmyricetin
  3,7-dimethylmyricetin 3'-O-methyltransferase, rxn41642
7. S-Adenosyl-L-methionine + 3,7,3'-trimethylmyricetin <=> S-Adenosyl-homocysteine + H+ + 3,7,3',5'-tetramethylmyricetin
  3,7,3'-trimethylmyricetin 5'-O-methyltransferase, rxn43963
8. S-Adenosyl-L-methionine + 3,7,3',5'-tetramethylmyricetin <=> S-Adenosyl-homocysteine + H+ + 3,7,3',4',5'-pentamethylmyricetin
  3,7,3',5'-tetramethylmyricetin 4'-methyltransferase, rxn47410
9. S-Adenosyl-L-methionine + Myricetin <=> S-Adenosyl-homocysteine + H+ + 7-O-methylmyricetin
  unnamed reaction, rxn47600
10. S-Adenosyl-L-methionine + 7-O-methylmyricetin <=> S-Adenosyl-homocysteine + H+ + 3,7-dimethylmyricetin
  7-O-methylmyricetin 3-O-methyltransferase, rxn41593
11. S-Adenosyl-L-methionine + 3',4'-dimethylmyricetin <=> S-Adenosyl-homocysteine + H+ + 3',4',5'-trimethylmyricetin
  3',4'-dimethylmyricetin 5'-O-methyltransferase, rxn41437
12. S-Adenosyl-L-methionine + 3',4',5'-trimethylmyricetin <=> S-Adenosyl-homocysteine + H+ + 3,3',4',5'-tetramethylmyricetin
  unnamed reaction, rxn42381
13. S-Adenosyl-L-methionine + 7-O-methylmyricetin <=> S-Adenosyl-homocysteine + H+ + 7,4'-dimethylmyricetin
  unnamed reaction, rxn42305
14. S-Adenosyl-L-methionine + Laricitrin <=> S-Adenosyl-homocysteine + 2 H+ + 3,3'-dimethylmyricetin
  unnamed reaction, rxn43287
15. S-Adenosyl-L-methionine + 3',4',5'-trimethylmyricetin <=> S-Adenosyl-homocysteine + H+ + 7,3',4',5'-tetramethylmyricetin
  unnamed reaction, rxn44176
16. S-Adenosyl-L-methionine + Syringetin <=> S-Adenosyl-homocysteine + 2 H+ + 3',4',5'-trimethylmyricetin
  syringetin 4'-O-methyltransferase, rxn44990
17. S-Adenosyl-L-methionine + Syringetin <=> S-Adenosyl-homocysteine + 2 H+ + 3,3',5'-trimethylmyricetin
  unnamed reaction, rxn46321
18. S-Adenosyl-L-methionine + Laricitrin <=> S-Adenosyl-homocysteine + 2 H+ + 3',4'-dimethylmyricetin
  unnamed reaction, rxn46754

Classes: Flavonol Biosynthesis; Flavonoid Biosynthesis; Phenylpropanoid Derivative Biosynthesis; Secondary Metabolite Biosynthesis